SynGO synapse annotation of Baiap2
Organism: Rattus norvegicus
Type: Gene Ontology causal activity model
Rationale: Figure 4. IRSp53 can be localized to different postsynaptic structures including postsynaptic membrane (associated with the Insulin receptor), the cytosol and cytoskeleton. Immunogold-EM localization of IRSp53 in the CA1 stratum radiatum of rat hippocampus. Numerous IRSp53 immunogold particles are associated with postsynaptic structures (A-E). The arrows point to particles that localize within the PSD, and arrowheads point to particles in the spine cytoplasm not associated with the PSD. An example of the association of IRSp53 particles with perforated PSDs is shown (B; white arrowhead).. Experimental description: Rat brain coronal sections (50 um thick). p. 870
Gene products: Baiap2

Annotated activities:
1. activity of Baiap2 [electron microscopy, immunodetection assay: PMID 15673667]
   occurs in: postsynaptic cytosol (part of glutamatergic synapse (part of hippocampal formation)) [PMID 15673667]